# Mitochondrial DNA polymerase gamma complex
Organism: Drosophila melanogaster
Complex Portal accession: CPX-2096
Also called: Gamma DNA polymerase complex; Mitochondrial DNA polymerase
Assembly: Heterodimer

A high-fidelity mitochondrial 5'-3' polymerase responsible for the replication recombination and repair of mitochondrial DNA. Utilizes a wide variety of DNA substrates, being most efficient on substrates with high primer density. Also has a highly mispair-specific 3'-5' exonuclease activity

Gene Ontology: 3'-5'-exodeoxyribonuclease activity (GO:0008296); DNA-directed DNA polymerase activity (GO:0003887); gamma DNA polymerase complex (GO:0005760); mitochondrial matrix (GO:0005759); DNA binding (GO:0003677); mitochondrial DNA replication (GO:0006264)

Components:
PolG1 (DNA polymerase subunit gamma-1, mitochondrial, UniProt Q27607), 1 copy
PolG2 (DNA polymerase subunit gamma-2, mitochondrial, UniProt Q9VJV8), 1 copy

EC: 2.7.7.7
Rhea reactions: RHEA:22508
Evidence: physical interaction evidence used in manual assertion (ECO:0000353); intact:EBI-863783
References: PMID 16464011, PMID 15537632